Left side:
- N-terminal L-glutamyl-L-glutamyl-L-glutamyl-[protein]: GENERIC:14865; reactive part N-terminal L-Glu-L-Glu-L-Glu residue (CHEBI:141603)
- acetyl-CoA [acetyl-CoA(4−)]: CHEBI:57288; formula C23H34N7O17P3S, charge -4; SMILES CC(=O)SCCNC(=O)CCNC(=O)[C@H](O)C(C)(C)COP(=O)([O-])OP(=O)([O-])OC[C@H]1O[C@@H](n2cnc3c(N)ncnc32)[C@H](O)[C@@H]1OP(=O)([O-])[O-]
Right side:
- N-terminal N-acetyl-L-glutamyl-L-glutamyl-L-glutamyl-[protein]: GENERIC:14866; reactive part N-terminal N-acetyl-L-Glu-L-Glu-L-Glu residue (CHEBI:141606)
- CoA [coenzyme A(4−)]: CHEBI:57287; formula C21H32N7O16P3S, charge -4; SMILES CC(C)(COP(=O)([O-])OP(=O)([O-])OC[C@H]1O[C@@H](n2cnc3c(N)ncnc32)[C@H](O)[C@@H]1OP(=O)([O-])[O-])[C@@H](O)C(=O)NCCC(=O)NCCS
- H(+) [hydron]: CHEBI:15378; formula H, charge 1; SMILES [H+]
Reaction SMILES (left to right): *C(=O)[C@H](CCC(=O)[O-])NC(=O)[C@H](CCC(=O)[O-])NC(=O)[C@@H]([NH3+])CCC(=O)[O-].CC(=O)SCCNC(=O)CCNC(=O)[C@H](O)C(C)(C)COP(=O)([O-])OP(=O)([O-])OC[C@H]1O[C@@H](N2C=NC3=C2N=CN=C3N)[C@H](O)[C@@H]1OP(=O)([O-])[O-]>>*C(=O)[C@H](CCC(=O)[O-])NC(=O)[C@H](CCC(=O)[O-])NC(=O)[C@H](CCC(=O)[O-])NC(C)=O.CC(C)(COP(=O)([O-])OP(=O)([O-])OC[C@H]1O[C@@H](N2C=NC3=C2N=CN=C3N)[C@H](O)[C@@H]1OP(=O)([O-])[O-])[C@@H](O)C(=O)NCCC(=O)NCCS.[H+]
Status: approved, chemically balanced.

Enzymes curated in Swiss-Prot (3 proteins, 3 organisms):
- Homo sapiens (Human): NAA80, N-alpha-acetyltransferase 80 (Q93015; experimental; PMID:29581253, PMID:29581307)
- Drosophila melanogaster (Fruit fly): Naa80, N-alpha-acetyltransferase 80 (Q59DX8; by similarity)
- Mus musculus (Mouse): Naa80, N-alpha-acetyltransferase 80 (Q9R123; by similarity)

Literature: PMID:29581253, PMID:29581307

These participants make up RHEA:57324: N-terminal L-glutamyl-L-glutamyl-L-glutamyl-[protein] + acetyl-CoA = N-terminal N-acetyl-L-glutamyl-L-glutamyl-L-glutamyl-[protein] + CoA + H(+)
Gene Ontology function: GO:0004596 protein-N-terminal amino-acid acetyltransferase activity
Cross-references: MetaCyc RXN66-677
Specific form of: N-terminal L-(Asp/Glu)3-[protein] + acetyl-CoA = N-terminal N-acetyl-L-(Asp/Glu)3-[protein] + CoA + H(+) (RHEA:57320)
